MNXR167874: reaction in the MetaNetX namespace

Reaction: (9Z)-octadecenoate (MNXM1364393) + sn-glycerol 3-phosphocholine (MNXM1369256) + H(+) (MNXM1) = 1-(9Z-octadecenoyl)-sn-glycero-3-phosphocholine (MNXM728252) + H2O (WATER)
Mass and charge balanced.
Compounds:
- (9Z)-octadecenoate (MNXM1364393; chebi:30823), C18H33O2, charge -1, SMILES CCCCCCCC/C=C\CCCCCCCC(=O)[O-]
- sn-glycerol 3-phosphocholine (MNXM1369256; chebi:16870), C8H20NO6P, charge 0, SMILES C[N+](C)(C)CCOP(=O)([O-])OC[C@H](O)CO
- H(+) (MNXM1; mnx:PROTON), H, charge 1, SMILES [H+]
- 1-(9Z-octadecenoyl)-sn-glycero-3-phosphocholine (MNXM728252; chebi:28610), C26H52NO7P, charge 0, SMILES CCCCCCCC/C=C\CCCCCCCC(=O)OC[C@@H](O)COP(=O)([O-])OCC[N+](C)(C)C
- H2O (WATER; mnx:WATER), H2O, charge 0, SMILES [H]O[H]

The same reaction in each source database:
- Rhea 40807: 1-(9Z-octadecenoyl)-sn-glycero-3-phosphocholine + H2O = sn-glycerol 3-phosphocholine + (9Z)-octadecenoate + H(+)
